glycerate 1,3-biphosphate
Mus musculus, Comparative Toxicogenomics Database, MeSH C015891

Effects on cell and tissue processes:
- [1,3-butadiene affects glycolytic process] which results in increased abundance of glycerate 1,3-biphosphate, in Lung (PMID 34648870)
